DSPP: pathway-derived functional interactions
Reactome functional interaction network. Organism: Homo sapiens.

DSPP is acted on by [expression control] SMAD3.
DSPP is functionally linked, without direction, to [same complex, shared input] ITGAV, ITGB1.